Type: protein
Organism: Homo sapiens

Targets:
- [this protein] is a component of U1 snRNP complex (complex). PMID 30765414
- [this protein] is a component of U2 snRNP complex (complex). PMID 30765414
- [this protein] is a component of U4/U6.U5 snRNP complex (complex). PMID 30765414

Regulator: SNRPD2
Identifier: P62316
Protein name: Small nuclear ribonucleoprotein Sm D2